neomycin biosynthesis

Organisms with evidence: Streptomyces fradiae
Source: MetaCyc
The source copy stores no step order; order and directions below are inferred from shared metabolites.

Reaction steps:
1. UDP-N-acetyl-α-D-glucosamine + ribostamycin => 2'''-acetyl-6'''-deamino-6'''-hydroxyneomycin C + UDP + H+ (EC 2.4.1.285; RXN-13176)
   enzyme: UDP-GlcNAc:ribostamycin N-acetylglucosaminyltransferase [Streptomyces fradiae], encoded by neoK (Q53U11); cofactors: Mg2+; inhibited by Cu2+, Zn2+
2. 2'''-acetyl-6'''-deamino-6'''-hydroxyneomycin C + H2O => 6'''-deamino-6'''-hydroxyneomycin C + acetate (EC 3.5.1.113; RXN-13177)
   enzyme: 2'''-acetyl-6'''-hydroxyneomycin C deacetylase [Streptomyces fradiae], encoded by neoL (Q53U10)
3. 6'''-deamino-6'''-hydroxyneomycin C + oxygen => 6'''-deamino-6'''-oxoneomycin C + hydrogen peroxide (EC 1.1.3.44; RXN-13174)
   enzyme: 6'''-hydroxyneomycin C 6'-oxidase [Streptomyces fradiae], encoded by neoG (Q53U15); cofactors: FAD
4. 6'''-deamino-6'''-oxoneomycin C + L-glutamate <=> neomycin C + 2-oxoglutarate (EC 2.6.1.95; RXN-13175)
   enzyme: glutamate--6'-oxoneomycin C aminotransferase [Streptomyces fradiae], encoded by neoN (Q53U08); cofactors: pyridoxal 5'-phosphate
5. neomycin C => neomycin B (EC 5.1.3.-; RXN-13205)
   no enzyme is linked to this step in the database

Genes (4): neoK, neoL, neoG, neoN

Identifier: PWY-7016
Pathway class: Antibiotic Biosynthesis
Part of: superpathway of neomycin biosynthesis
Expected taxonomic range: Bacteria
